The Bacterial Microcompartment Shell/Pore-forming Protein-2 (BMC-SP2) Family (TC 1.S.2)
============================================================

Transporter Classification Database family. Class 1: Channels/Pores; subclass 1.S: .

The Bacterial Microcompartment Shell/Pore-forming Protein-2 (BMC-SP2) Family In contrast to the BMC-SP1 family which consists primarily of small proteins of about 100 aas, the BMC-SP2 family consists of proteins of somewhat greater than 200 aas and are only distantly homologous to the BMC-SP1 proteins. These two families probably comprise a superfamily. However, they contribute to shell formation, sometimes in the same BMC shell as a BMC-SP1 protein as in the ethanolamine utilizing (Eut) BMC of E. coli, and both types of shell proteins form pores (Takenoya et al. 2010). In contrast to EutL (BMC-SP1), the pore of EutM (BMC-SP2) appears to be positively charged, indicating specificity for different solutes. Moreover, only the pore of EutL can be triggered to open by exposure to zinc ions (Takenoya et al. 2010).